# benzoate O-methyltransferase
EC 2.1.1.273
Class: Transferases > Transferring one-carbon groups > Methyltransferases
Systematic name: S-adenosyl-L-methionine:benzoate O-methyltransferase
Also called: BAMT; S-adenosyl-L-methionine:benzoic acid carboxyl methyltransferase

Reaction:
- S-adenosyl-L-methionine + benzoate = S-adenosyl-L-homocysteine + methyl benzoate

Reactions in KEGG:
- S-Adenosyl-L-methionine + Benzoate <=> S-Adenosyl-L-homocysteine + Methyl benzoate (R10447)

Substrates:
- S-adenosyl-L-methionine; benzoate

Products:
- S-adenosyl-L-homocysteine; methyl benzoate

Comment:
- While the enzyme from the plant Zea mays is specific for benzoate [6], the enzymes from Arabidopsis species and Clarkia breweri also catalyse the reaction of EC 2.1.1.274, salicylate 1-O-methyltransferase [1,5]. In snapdragon (Antirrhinum majus) two isoforms are found, one specific for benzoate [2,3] and one that is also active towards salicylate [4]. The volatile product is an important scent compound in some flowering species [2].

Orthologs:
- benzoate O-methyltransferase (BAMT, K21482)
- benzoate/salicylate 1-O-methyltransferase (BSMT1, K21484): Arabidopsis BSMT1, NAMT1, AT5G04380, AT5G66430

History:
- EC 2.1.1.273 created 2013

References:
- Ross JR et al. S-Adenosyl-L-methionine:salicylic acid carboxyl methyltransferase, an enzyme involved in floral scent production and plant defense, represents a new class of plant methyltransferases. Arch Biochem Biophys 367:9-16 (1999) PMID:10375393
- Dudareva N et al. Developmental regulation of methyl benzoate biosynthesis and emission in snapdragon flowers. Plant Cell 12:949-61 (2000) PMID:10852939
- Murfitt LM et al. Purification and characterization of S-adenosyl-L-methionine:benzoic acid carboxyl methyltransferase, the enzyme responsible for biosynthesis of the volatile ester methyl benzoate in flowers of Antirrhinum majus. Arch Biochem Biophys 382:145-51 (2000) PMID:11051108
- Negre F et al. Novel S-adenosyl-L-methionine:salicylic acid carboxyl methyltransferase, an enzyme responsible for biosynthesis of methyl salicylate and methyl benzoate, is  not involved in floral scent production in snapdragon flowers. Arch Biochem Biophys 406:261-70 (2002) PMID:12361714
- Chen F et al. An Arabidopsis thaliana gene for methylsalicylate biosynthesis, identified by a biochemical genomics approach, has a role in defense. Plant J 36:577-88 (2003) PMID:14617060
- Kollner TG et al. Herbivore-induced SABATH methyltransferases of maize that methylate anthranilic acid using s-adenosyl-L-methionine. Plant Physiol 153:1795-807 (2010) PMID:20519632
